AdcR regulon
Streptococcus uberis 0140J, RegPrecise 3

Biological process: Zinc homeostasis
Effector: Zinc ion, (Zn2+)
Regulator family: MarR
Regulator locus tag: SUB0110
Regulog: AdcR - Streptococcaceae
Regulator type: Transcription factor
Regulation mode: repressor
Size: 8 genes in 5 operons
Method: comparative genomics reconstruction; positions are relative to the first gene's start codon

Regulated operons:
- inlA. Site: AATTAACTAGTTAACA at -33 (score 5.9). Genes: inlA (SUB1212): Predicted internalin A precursor.
- adcR-adcC-adcB. Site: AATTAACTGGTTAAGA at -30 (score 5.9). Genes: adcR (SUB0110): Zinc homeostasis trancsriptional regulator AdcR, MarR family; adcC (SUB0111): Zinc ABC transporter, ATP-binding protein; adcB (SUB0112): Zinc ABC transporter, permease protein.
- cspZ. Site: ACTTAACTGGTTAAGT at -42 (score 5.6). Genes: cspZ (SUB0207): Emm-like cell surface protein.
- adcA. Site: ACTTAACCAGTGAACT at -43 (score 5.1). Genes: adcA (SUB0634): Zinc ABC transporter, substrate-binding protein.
- lmb-phtD. Site: ACTTAACTGGTTAAGT at -40 (score 5.6). Genes: lmb (SUB0884): Laminin-binding surface lipoprotein; phtD (SUB0885): Histidine triad protein.
